B2M: innate immunity interactions
Curated in InnateDB. Organism: Homo sapiens.

- B2M interacts with MEX3A (physical association; B2M rna). anti tag coimmunoprecipitation, epithelial cell, kidney cell line, PMID 17267406
- B2M interacts with MEX3B (physical association; B2M rna). anti tag coimmunoprecipitation, epithelial cell, kidney cell line, PMID 17267406
- B2M interacts with PABPC1 (physical association; B2M rna). anti tag coimmunoprecipitation, epithelial cell, kidney cell line, PMID 17267406
- B2M interacts with USF1 (transcriptional regulation; B2M dna). enzymatic study, epithelial cell, lung cancer cell line, PMID 12480693
- B2M interacts with USF2 (transcriptional regulation; B2M dna). enzymatic study, epithelial cell, lung cancer cell line, PMID 12480693
- B2M physically interacts with IRF1 (physical interaction; B2M dna). electrophoretic mobility supershift assay, T cell, T-lymphocyte cell line, PMID 12480693; electrophoretic mobility shift assay, monocyte, peripheral blood, PMID 12480693
- B2M physically interacts with IRF2 (physical interaction; B2M dna). electrophoretic mobility supershift assay, T cell, T-lymphocyte cell line, PMID 12480693; electrophoretic mobility shift assay, monocyte, peripheral blood, PMID 12480693
- B2M physically interacts with IRF4 (physical interaction; B2M dna). electrophoretic mobility shift assay, monocyte, peripheral blood, PMID 12480693; electrophoretic mobility supershift assay, B cell, PMID 12480693
- B2M physically interacts with IRF8 (physical interaction; B2M dna). electrophoretic mobility shift assay, monocyte, peripheral blood, PMID 12480693; electrophoretic mobility supershift assay, B cell, PMID 12480693
- Complex of 3 interactors (physical interaction; B2M dna). electrophoretic mobility shift assay, monocyte, peripheral blood, PMID 12480693; electrophoretic mobility supershift assay, B cell, PMID 12480693
- Complex of 3 interactors (physical interaction; B2M dna). electrophoretic mobility supershift assay, T cell, T-lymphocyte cell line, PMID 12480693; electrophoretic mobility shift assay, monocyte, peripheral blood, PMID 12480693
- Complex of 5 interactors (physical association). x-ray crystallography, PMID 18448674; surface plasmon resonance, PMID 18083576
- MEX3C interacts with B2M (physical association; B2M rna). anti tag coimmunoprecipitation, epithelial cell, kidney cell line, PMID 17267406